Fatty acid biosynthesis in Methylorubrum extorquens (strain CM4 / NCIMB 13688) (Methylobacterium extorquens)

Class: Lipid metabolism

Member: Acyl carrier protein, gene acpP (Mchl_0493), UniProt B7L0F0
  Location: Cytoplasm
  Function: Carrier of the growing fatty acid chain in fatty acid biosynthesis.
  Evidence for the pathway: by sequence model
